OCA5 (SGD:S000001021)
Organism: Saccharomyces cerevisiae S288C
Type: Gene Ontology causal activity model

Annotated activities:
- OCA5 has inositol-5-diphosphate-1,2,3,4,6-pentakisphosphate diphosphatase activity; part of diphosphoinositol polyphosphate metabolic process [PMID 36758548]
Other statements:
- OCA5 (located in cytoplasm) [PMID 14562095]